menaquinol-9 biosynthesis

Organisms with evidence: not recorded in this copy
Source: MetaCyc

Steps:
1. S-adenosyl-L-methionine + demethylmenaquinol-9 => menaquinol-9 + S-adenosyl-L-homocysteine + H+ (EC 2.1.1.163; RXN-9205)
   enzyme: S-adenosylmethionine:2-demethylmenaquinol-9 methyltransferase, gene not recorded (protein S-adenosylmethionine:2-demethylmenaquinol methyltransferase)

Identifier: PWY-5844
Synonyms: vitamin K2 biosynthesis; menaquinone-9 biosynthesis
Pathway class: Menaquinol Biosynthesis
Part of: superpathway of menaquinol-9 biosynthesis
Expected taxonomic range: Bacteria
